MDGA1
Organism: Homo sapiens
Protein name: MAM domain-containing glycosylphosphatidylinositol anchor protein 1

Receptors in cell-cell communication lists:
APP (Amyloid-beta precursor protein): listed by ConnectomeDB2025; PMID 35074912